Relations of Homo sapiens PPA1 in Recon X, through Pathway Commons
Pathway Commons derived these pairs by rule from the database's reactions. Any PMIDs belong to those reactions, and may not test the pair.

PPA1 catalyses a step that follows the step catalysed by NMNAT2 [PMID 656444, 4130389, 6022858, 10542310, 12359228, 12801912 and 6 more]; NMNAT3 [PMID 10542310, 15533045, 17402747].
PPA1 catalyses a step that precedes the step catalysed by DUOX1 [PMID 10542310, 15533045, 15677770, 15972824]; DUOX2 [PMID 10542310, 15533045, 15677770, 15972824]; ITPA [PMID 10542310, 10727395, 15533045]; MTAP [PMID 656444, 2543672, 3091600, 4130389, 6022858, 6785752 and 8 more]; PYGB [PMID 656444, 2667896, 3346228, 4130389, 6022858, 10542310 and 5 more]; PYGL [PMID 656444, 2667896, 3346228, 4130389, 6022858, 9536091 and 6 more]; PYGM [PMID 656444, 2667896, 3346228, 3466902, 4130389, 6022858 and 6 more]; SLC25A14 [PMID 10542310, 14598172, 15533045]; SLC25A27 [PMID 10542310, 14598172, 15533045]; UCP1 [PMID 10542310, 14598172, 15533045]; UCP2 [PMID 10542310, 14598172, 15533045].
PPA1 controls consumption of Diphosphate [PMID 10542310, 15533045, 16300924].
PPA1 controls production of hydrogenphosphate [PMID 656444, 4130389, 6022858, 10542310, 12801912, 15533045 and 3 more]; proton [PMID 10542310, 15533045, 16300924].